L-arginine degradation via ADI pathway in Corynebacterium aurimucosum (strain ATCC 700975 / DSM 44827 / CIP 107346 / CN-1) (Corynebacterium nigricans)

Class: Amino-acid degradation

Sub-pathway: carbamoyl phosphate from L-arginine
Step 1 of 2: Arginine deiminase, gene arcA (cauri_0604), UniProt C3PEE7, EC 3.5.3.6
  L-arginine + H2O = L-citrulline + NH4(+) [RHEA:19597]
  Location: Cytoplasm
  Evidence for the pathway: by sequence model
